B cell- and BAFF-dependence of IFNAlpha-exaggerated disease in SLE-prone NZM 2328 mice
B cell- and BAFF-dependence of IFNα-exaggerated disease in SLE-prone NZM 2328 mice. Noam Jacob, et al. J Immunol. ;186(8):4984-4993. PMC3074466, F7

Upper half: Overexpression of IFNα activates myeloid DC (mDC) to increase BAFF production. This increased BAFF production further activates mDC and promotes increased B cell survival and activation, the latter leading to increased B cell responses to endogenous and/or exogenous TLR ligands. Collectively, this results in production of IL-6 and other proinflammatory cytokines and culminate in exaggerated disease. Lower half: Overexpression of IFNα directly activates both mDC and B cells. Such activation does not require BAFF as an intermediary, but a distinct BAFF-driven pathway in parallel must be present for exaggerated disease to develop.

Candidate Homo sapiens genes, from OCR of the figure and alias matching: KY, IL6
